Type: protein
Organism: Homo sapiens

Targets:
- [this protein] increases the expression of LTF by transcriptional regulation (indirect). PMID 15588942
- [this protein] increases the expression of SFTPD by transcriptional regulation. PMID 11912209
- [this protein] increases the expression of SLCO1B3 by transcriptional regulation. PMID 15322262

Regulator: CEBPG
Identifier: P53567
Protein name: CCAAT/enhancer-binding protein gamma